Candidate Homo sapiens genes, from OCR of the figure and alias matching: PML, RPA2, CDC25A, PSMC6, CHEK2, PXN, MYLK, MCM10, PLK1, CDC20, ESR1, KIF11, NEK2, GABARAP

Caption: A – The protein network is plotted for overexpressed genes by Tamoxifen and B – for genes with low expression by Tamoxifen. In this network, node degree and betweenness scores were evaluated, and BIRC5, PLK1, RAPGAP1, MYLK, SOCS3, and STAT5B proteins were selected for investigation in human breast cancer samples.
Paper: Investigating the molecular mechanisms of Tamoxifen on the EMT pathway among patients with breast cancer. Mohammadhossein Mirzaei, et al. J Med Life. 2022 Jun;15(6):835-844. PMC9321501, F3
Pathway figure: Investigating the molecular mechanisms of Tamoxifen on the EMT pathway among patients with breast cancer
